TFB1M (transcription factor B1, mitochondrial)
Signalling relations curated in SPIKE. Organism: Homo sapiens.

- Interacts with: TFAM (IP) [PMID 12897151]